Pathway: AMP biosynthesis via de novo pathway
Organism: Thiobacillus denitrificans (strain ATCC 25259 / T1)

Class: Purine metabolism

Sub-pathway: AMP from IMP
Step 1 of 2: Adenylosuccinate synthetase, gene purA (Tbd_0607), UniProt Q3SL57, EC 6.3.4.4
  IMP + L-aspartate + GTP = N(6)-(1,2-dicarboxyethyl)-AMP + GDP + phosphate + 2 H(+) [RHEA:15753]
  Cofactors: Mg(2+)
  Location: Cytoplasm
  Function: Plays an important role in the de novo pathway of purine nucleotide biosynthesis. Catalyzes the first committed step in the biosynthesis of AMP from IMP.
  Evidence for the pathway: by sequence model
